Curated chemical-gene interactions, Comparative Toxicogenomics Database
Organism: Bos taurus

The compound deficiency results in increased expression of mRNA:
- BIRC5, CCL2, CXCL12, IL6, KIT, PDGFB, S100A4 (PMID 22711276)
- ANGPT2, VEGFA (PMID 10854229)
- EGR1 (PMID 22140445)
- GAPDH (PMID 9486123)

The compound deficiency results in decreased expression of mRNA:
- CDKN1A, FOXO3 (PMID 22711276)

The compound affects the localization of protein:
- AIFM1 (PMID 26066050)

The compound deficiency results in increased transport of protein:
- ALB (PMID 1314387)

The compound results in increased activity of protein:
- CASP3 (PMID 26066050)

The compound affects the expression of mRNA:
- CYP11A1 (PMID 16740971)

The compound deficiency results in increased expression of protein:
- GAPDH (PMID 9486123)

The compound results in increased expression of protein:
- HSPA1B (PMID 26066050)

The compound deficiency results in increased expression of protein modified form:
- MYL9 (PMID 17419808)

The compound deficiency results in decreased activity of protein:
- SOD3 (PMID 22140445)

The compound deficiency results in increased activity of protein:
- XDH (PMID 1314387)

Interactions in context:
- Acetylcysteine inhibits the reaction [the compound promotes the reaction [HSPA1B protein binds to AIFM1 protein]] (PMID 26066050)
- HSPA1B protein inhibits the reaction [the compound affects the localization of AIFM1 protein] (PMID 26066050)
- KNK 437 inhibits the reaction [the compound promotes the reaction [HSPA1B protein binds to AIFM1 protein]] (PMID 26066050)
- KNK 437 promotes the reaction [the compound affects the localization of AIFM1 protein] (PMID 26066050)
- the compound promotes the reaction [HSPA1B protein binds to AIFM1 protein] (PMID 26066050)
- Allopurinol inhibits the reaction [the compound deficiency results in increased transport of ALB protein] (PMID 1314387)
- Tungsten inhibits the reaction [the compound deficiency results in increased transport of ALB protein] (PMID 1314387)
- diphenyleneiodonium promotes the reaction [the compound deficiency results in increased expression of ANGPT2 mRNA] (PMID 10854229)
- Valproic Acid inhibits the reaction [the compound deficiency results in increased expression of BIRC5 mRNA] (PMID 22711276)
- Vorinostat inhibits the reaction [the compound deficiency results in increased expression of BIRC5 mRNA] (PMID 22711276)
- HSPA1B protein inhibits the reaction [the compound results in increased activity of CASP3 protein] (PMID 26066050)
- KNK 437 promotes the reaction [the compound results in increased activity of CASP3 protein] (PMID 26066050)
- Valproic Acid inhibits the reaction [the compound deficiency results in increased expression of CCL2 mRNA] (PMID 22711276)
- Vorinostat inhibits the reaction [the compound deficiency results in increased expression of CCL2 mRNA] (PMID 22711276)
- Valproic Acid inhibits the reaction [the compound deficiency results in decreased expression of CDKN1A mRNA] (PMID 22711276)
- Vorinostat inhibits the reaction [the compound deficiency results in decreased expression of CDKN1A mRNA] (PMID 22711276)
- Valproic Acid inhibits the reaction [the compound deficiency results in increased expression of CXCL12 mRNA] (PMID 22711276)
- Vorinostat inhibits the reaction [the compound deficiency results in increased expression of CXCL12 mRNA] (PMID 22711276)
- Valproic Acid affects the reaction [the compound deficiency results in decreased expression of FOXO3 mRNA] (PMID 22711276)
- Vorinostat inhibits the reaction [the compound deficiency results in decreased expression of FOXO3 mRNA] (PMID 22711276)
- Cycloheximide inhibits the reaction [the compound deficiency results in increased expression of GAPDH mRNA] (PMID 9486123)
- Nitroprusside inhibits the reaction [the compound deficiency results in increased expression of GAPDH mRNA] (PMID 9486123)
- Nitroprusside inhibits the reaction [the compound deficiency results in increased expression of GAPDH protein] (PMID 9486123)
- HIF1A protein promotes the reaction [the compound deficiency results in increased expression of VEGFA mRNA] (PMID 21729202)
- Acetylcysteine inhibits the reaction [the compound results in increased expression of HSPA1B protein] (PMID 26066050)
- Valproic Acid inhibits the reaction [the compound deficiency results in increased expression of IL6 mRNA] (PMID 22711276)
- Vorinostat inhibits the reaction [the compound deficiency results in increased expression of IL6 mRNA] (PMID 22711276)
- Valproic Acid inhibits the reaction [the compound deficiency results in increased expression of KIT mRNA] (PMID 22711276)
- Vorinostat inhibits the reaction [the compound deficiency results in increased expression of KIT mRNA] (PMID 22711276)
- 1,2-bis(2-aminophenoxy)ethane-N,N,N',N'-tetraacetic acid inhibits the reaction [the compound deficiency results in increased expression of MYL9 protein modified form] (PMID 17419808)
- acetovanillone inhibits the reaction [the compound deficiency results in increased expression of MYL9 protein modified form] (PMID 17419808)
- ML 7 inhibits the reaction [the compound deficiency results in increased expression of MYL9 protein modified form] (PMID 17419808)
- Valproic Acid inhibits the reaction [the compound deficiency results in increased expression of PDGFB mRNA] (PMID 22711276)
- Vorinostat inhibits the reaction [the compound deficiency results in increased expression of PDGFB mRNA] (PMID 22711276)
- Valproic Acid inhibits the reaction [the compound deficiency results in increased expression of S100A4 mRNA] (PMID 22711276)
- Vorinostat inhibits the reaction [the compound deficiency results in increased expression of S100A4 mRNA] (PMID 22711276)
- ammonium ferrous sulfate inhibits the reaction [the compound deficiency results in increased expression of VEGFA mRNA] (PMID 21729202)

Effects on cell and tissue processes:
- the compound deficiency results in increased cell population proliferation, in Adventitia, Fibroblasts, Cells, Cultured (PMID 22711276)
- the compound deficiency results in increased cell population proliferation, in Hematopoietic System, Cells, Cultured (PMID 22711276)
- Valproic Acid inhibits the reaction [the compound deficiency results in increased cell population proliferation], in Hematopoietic System, Cells, Cultured (PMID 22711276)
- Valproic Acid inhibits the reaction [the compound deficiency results in increased cell population proliferation], in Adventitia, Fibroblasts, Cells, Cultured (PMID 22711276)
- HSPA1B protein inhibits the reaction [the compound results in increased negative regulation of establishment of endothelial barrier], in Pulmonary Artery, Endothelial Cells (PMID 26066050)
- the compound results in increased negative regulation of establishment of endothelial barrier, in Pulmonary Artery, Endothelial Cells (PMID 26066050)
- 2-amino-6-boronohexanoic acid inhibits the reaction [the compound results in increased positive regulation of apoptotic process], in Retina, Endothelial Cells (PMID 25375125)
- HSPA1B protein inhibits the reaction [the compound results in increased positive regulation of apoptotic process], in Pulmonary Artery, Endothelial Cells (PMID 26066050)
- KNK 437 promotes the reaction [the compound results in increased positive regulation of apoptotic process], in Pulmonary Artery, Endothelial Cells (PMID 26066050)
- the compound results in increased positive regulation of apoptotic process, in Retina, Endothelial Cells (PMID 25375125)
- the compound results in increased positive regulation of apoptotic process, in Pulmonary Artery, Endothelial Cells (PMID 26066050)
- Nitroprusside inhibits the reaction [the compound deficiency results in increased positive regulation of cellular response to hypoxia], in Arteries, Endothelial Cells, Cells, Cultured (PMID 9486123)
- the compound deficiency results in increased positive regulation of cellular response to hypoxia, in Arteries, Endothelial Cells, Cells, Cultured (PMID 9486123)
- the compound results in increased positive regulation of cytochrome-c oxidase activity (PMID 29116760)
- [the compound results in increased positive regulation of cytochrome-c oxidase activity] which results in increased oxidation of CYCS protein (PMID 29116760)
- [cobinamide results in increased positive regulation of oxygen metabolic process] which results in decreased abundance of the compound (PMID 29116760)
- CYCS protein promotes the reaction [[cobinamide results in increased positive regulation of oxygen metabolic process] which results in decreased abundance of the compound] (PMID 29116760)
- [Sodium Cyanide binds to cobinamide] inhibits the reaction [[cobinamide results in increased positive regulation of oxygen metabolic process] which results in decreased abundance of the compound] (PMID 29116760)
- [Vitamin B 12 results in increased positive regulation of oxygen metabolic process] which results in decreased abundance of the compound (PMID 29116760)
- the compound deficiency results in increased protein oxidation, in Aorta, Endothelial Cells (PMID 30662585)
- the compound deficiency affects reactive oxygen species metabolic process, in Aorta, Endothelial Cells, Mitochondria (PMID 30662585)
- [the compound deficiency affects reactive oxygen species metabolic process] which results in increased abundance of Reactive the compound Species, in Aorta, Endothelial Cells, Mitochondria (PMID 30662585)

Compound: Oxygen (MeSH D010100)
